Kinetic measurements of one enzymatic reaction
Arabidopsis thaliana: cytokinin 7-beta-glucosyltransferase (EC 2.4.1.118), UGT76C1 (Q9FI99). Source: N-glucosylation of cytokinins by glycosyltransferases of Arabidopsis thaliana (PMID 15342621).
  forward direction; activated by 1,4-Dithiothreitol; recombinant; pH 7, 30 °C; concentration(1,4-Dithiothreitol) 0.001 M, concentration(unknown compound) 0.005 mg/ml, Vmax 6.34e-06 ± 2.6e-07 katal g^-1, kcat/Km(Dihydrozeatin) 3180 ± 180 M^-1 s^-1, Km(Dihydrozeatin) 0.00016 ± 2e-05 M, concentration(Dihydrozeatin) 0 to 0.0005 M, concentration(UDPglucose) 0.0025 M
Arabidopsis thaliana: cytokinin 7-beta-glucosyltransferase (EC 2.4.1.118), UGT76C2 (Q9FIA0). Source: N-glucosylation of cytokinins by glycosyltransferases of Arabidopsis thaliana (PMID 15342621).
  forward direction; activated by 1,4-Dithiothreitol; recombinant; pH 7, 30 °C; concentration(1,4-Dithiothreitol) 0.001 M, concentration(Dihydrozeatin) 0 to 0.0005 M, concentration(unknown compound) 0.005 mg/ml, kcat/Km(Dihydrozeatin) 3730 ± 20 M^-1 s^-1, concentration(UDPglucose) 0.0025 M, Vmax 1.078e-05 ± 5.3e-07 katal g^-1, Km(Dihydrozeatin) 0.00022 ± 1e-05 M

Reaction: UDPglucose + Dihydrozeatin <-> UDP + Dihydrozeatin-7-beta-D-glucoside (SABIO-RK)